Ortholog: Steigviridae PD-(D/E)XK superfamily exonuclease
KEGG ortholog K27577
